PPL (Homo sapiens): relations recorded in Comparative Toxicogenomics Database
Gene-to-gene relations here were derived automatically, often by joining two papers through a shared chemical. They need not mean that one gene acts on the other.

PPL has its expression controlled by ESR2 [PMID 20884965]; NOG [PMID 27188386]; TGFB1 [PMID 30165855].
PPL has its state changed by AQP7 [PMID 11972053, 32406909]; AQP9 [PMID 11972053, 19341753, 32406909]; AS3MT [PMID 28537708, 32406909]; CTSL [PMID 23968587, 32406909]; GSTO1 [PMID 16930657, 32406909]; PNP [PMID 12928150, 19248796, 32406909]; SLCO1B1 [PMID 16479312, 32406909].
PPL is affected by 1-chloro-2,4-dinitrobenzene; 17beta-estradiol [PMID 30165855]; 2,2',4,4'-Tetrabromodiphenyl ether [PMID 31675489]; 2,3,7,8-tetrachlorodibenzodioxine [PMID 17035482, 19933214, 20106945, 21570461, 22298810, 23152189 and 2 more]; 2,3-dimethoxynaphthalene-1,4-dione [PMID 37788135]; 2,4,6-tribromophenol [PMID 31675489]; 2,4-dibromophenyl 2,4,6-tribromophenyl ether [PMID 31675489]; 2-palmitoylglycerol [PMID 37199045]; 3,3',4,4',5-pentachlorobiphenyl [PMID 19692669]; 3,3',5,5'-tetrabromobisphenol A [PMID 31675489]; 3-Nitrobenzanthrone [PMID 34036453]; 4,4'-sulfonyldiphenol [PMID 31945527]; Bisphenol B [PMID 34186270]; Enterolactone [PMID 19167446]; Lactic Acid [PMID 30851411]; N-methyl-4-phenylpyridinium [PMID 24810058]; Resveratrol [PMID 19167446, 23557933]; S-(1,2-dichlorovinyl)-L-cysteine [PMID 35811015]; Vitamin E [PMID 19244175]; acrolein [PMID 32699268]; aflatoxin B1 [PMID 30157460]; alpha-pinene [PMID 32699268]; amphotericin B [PMID 28534445]; arsenite(3-) [PMID 32406909]; azathioprine [PMID 22623647].
PPL is affected by benzo[a]pyrene [PMID 20106945, 27901495, 30157460]; bisphenol A [PMID 31601247, 31675489, 37567409]; bisphenol F [PMID 34186270]; butan-1-ol [PMID 29432896]; calcitriol [PMID 21592394, 26485663]; carbamazepine [PMID 25979313]; cisplatin [PMID 27392435]; coumestrol [PMID 19167446]; crocidolite asbestos [PMID 20831825]; cyclosporin A [PMID 20106945, 21632981, 21865292, 25562108]; dimethylarsinous acid [PMID 23487506]; dioxygen [PMID 24403227, 26516004]; dorsomorphin [PMID 27188386]; entinostat [PMID 26272509, 27188386]; ethyl methanesulfonate [PMID 23649840]; formaldehyde [PMID 23649840, 28937961]; fulvestrant [PMID 31601247]; genistein [PMID 20884965]; lasalocid [PMID 37788135]; lipopolysaccharide [PMID 35811015]; mercury dibromide [PMID 26272509, 27188386]; methyl methanesulfonate [PMID 23649840]; methylarsonous acid [PMID 23487506]; ozone [PMID 32699268]; panobinostat [PMID 26272509, 27188386].
PPL is affected by paracetamol [PMID 21420995, 25704631, 33387578]; phenylmercury acetate [PMID 26272509, 27188386]; progesterone [PMID 18070364]; silicon dioxide [PMID 25895662]; sodium arsenite [PMID 24570342]; tert-butyl hydroperoxide [PMID 15336504]; testosterone [PMID 19693291, 21592394, 33359661]; trichostatin A [PMID 24935251]; valproic acid [PMID 21427059, 23179753, 24383497, 24935251, 26272509, 27188386 and 1 more]; volatile organic compound [PMID 32699268]; zoledronic acid [PMID 24714768].
PPL is in a complex with G3BP1.